A KEGG ortholog group

Pathways:
* Cytokine-cytokine receptor interaction (map04060)
* PI3K-Akt signaling pathway (map04151)
* JAK-STAT signaling pathway (map04630)
* Hematopoietic cell lineage (map04640)
* Pathways in cancer (map05200)

Diseases:
* Neutropenic disorders (H00100)
* Myelodysplastic/myeloproliferative neoplasms (H02410)
* Atypical chronic myeloid leukemia (H02412)
* Hereditary neutrophilia (H02948)

Functional classification:
* KEGG Orthology (KO) > Brite Hierarchies > Protein families: signaling and cellular processes > Cytokine receptors
* KEGG Orthology (KO) > Brite Hierarchies > Protein families: signaling and cellular processes > CD molecules
* Cytokine receptors > Interleukin receptor families > Prolactin receptor family
* CD molecules > Proteins

Name of this ortholog: granulocyte colony-stimulating factor receptor
KEGG ortholog K05061
Symbol: CSF3R, CD114

Genes in model organisms:
* Homo sapiens (human): CSF3R
* Mus musculus (house mouse): Csf3r
* Rattus norvegicus (rat): Csf3r
* Danio rerio (zebrafish): csf3r

References:
* Larsen A et al. Expression cloning of a human granulocyte colony-stimulating factor receptor: a structural mosaic of hematopoietin receptor, immunoglobulin, and fibronectin domains. J Exp Med 172:1559-70 (1990) PMID:2147944
* Fukunaga R et al. Functional domains of the granulocyte colony-stimulating factor receptor. EMBO J 10:2855-65 (1991) PMID:1717255
